exocyst complex component 3-like protein 2
KEGG ortholog K19988
Symbol: EXOC3L2

[Diseases]
* Brain malformation renal syndrome (H02833)

[Functional classification]
* KEGG Orthology (KO) > Brite Hierarchies > Protein families: genetic information processing > Membrane trafficking
* Membrane trafficking > Exocytosis > Tethering complex > Exocyst complex assembly proteins

[Genes in model organisms]
* Homo sapiens (human): EXOC3L2
* Mus musculus (house mouse): Exoc3l2
* Rattus norvegicus (rat): Exoc3l2
* Danio rerio (zebrafish): exoc3l2a, exoc3l2b

[References]
* Barkefors I et al. Exocyst complex component 3-like 2 (EXOC3L2) associates with the exocyst complex and mediates directional migration of endothelial cells. J Biol Chem 286:24189-99 (2011) PMID:21566143
